Proposed working model for Fbxo21-mediated innate antiviral response
Lys29-linkage of ASK1 by Skp1−Cullin 1−Fbxo21 ubiquitin ligase complex is required for antiviral innate response. Zhou Yu, et al. eLife. 2016;5:e14087. PMC4887211, F9

Upon infection with RNA or DNA viruses, host cells can recognize nucleic acids of viruses and initiate MAVS- or STING-dependent signaling pathway to induce the production of inflammatory cytokines and type I interferons. When Fbxo21 is involved, it can mediate Lys29-linkage of ASK1 by joining with the SCF complex, and in turn, activate JNK1/2 (inhibited by SP600125) and p38 (inhibited by SB203580), leading to elevated activation of AP-1 and IRF3 for induction of the cytokines.DOI: http://dx.doi.org/10.7554/eLife.14087.020

Candidate Homo sapiens genes, from OCR of the figure and alias matching: NEDD8, SKP1, RBX1, FBXO21, MAP3K5
Candidate Mus musculus genes, from OCR of the figure and alias matching: Nedd8, Skp1, Rbx1, Fbxo21, Map3k5
